SynGO synapse annotation of Lama5
GO-CAM causal activity model. Organism: Mus musculus.
Rationale: Fig.3: - "Three laminin α chains (α2, α4, and α5) were present at synaptic sites, but each had a distinct distribution. The α2 chain was codistributed with γ1, being present in the extrasynaptic, primary cleft, junctional fold, and Schwann cell BLs (...). The α4 chain was present in Schwann cell and primary cleft BLs, but was absent from extrasynaptic BL and from the BL of junctional folds (...). In contrast, α5 was present in both primary cleft and junctional fold BLs, but was absent from extrasynaptic and Schwann cell BLs (...)." - "Together, these observations reveal that ... α2, α4, α5, β2, and γ1 in the primary cleft (laminins 4, 9, and 11); ..." 11/12/2017 Pim - The techniques used are insufficient to resolve the SC. However, laminins are well established components of the extracellular matrix. Colocalization with nAChRs in the NMJ can be safely inferred to represent SC localization. This is supported by author intent (see text above).. Experimental description: "Mice deficient in laminin β2 and littermate controls were generated and genotyped as described by Noakes et al. (1995a)."

Annotated activities:
1. activity of Lama5 [confocal microscopy, immunodetection assay: PMID 9396756]
   occurs in: synaptic cleft (part of neuromuscular junction) [PMID 9396756]

Gene products: Lama5